Organism: Arabidopsis thaliana
Source: PlantGSEA

Genes (29):
- AT2G43530 (scorpion toxin-like knottin superfamily protein)
- AT2G29500 (HSP20-like chaperones superfamily protein)
- AT4G20830 (FAD-binding Berberine family protein)
- PIN7 (Auxin efflux carrier family protein)
- IAA6 (indole-3-acetic acid 6)
- SAUR23 (SAUR-like auxin-responsive protein family)
- ARL (ARGOS-like protein)
- AT5G01880 (RING/U-box superfamily protein)
- OPCL1 (OPC-8:0 CoA ligase1)
- AHP1 (histidine-containing phosphotransmitter 1)
- AOC1 (allene oxide cyclase 1)
- PRB1 (basic pathogenesis-related protein 1)
- GASA6 (Gibberellin-regulated family protein)
- AT4G10270 (Wound-responsive family protein)
- AT5G16980 (Zinc-binding dehydrogenase family protein)
- ARR7 (response regulator 7)
- ARGOS (auxin-regulated gene involved in organ size)
- JAZ5 (jasmonate-zim-domain protein 5)
- AT2G34930 (disease resistance family protein / LRR family protein)
- PDF2.1 (Scorpion toxin-like knottin superfamily protein)
- MYB47 (myb domain protein 47)
- SAUR27 (SAUR-like auxin-responsive protein family)
- OPR3 (oxophytodienoate-reductase 3)
- AT1G52820 (2-oxoglutarate (2OG) and Fe(II)-dependent oxygenase superfamily protein)
- ILL6 (IAA-amino acid hydrolase ILR1-like 6)
- ANNAT4 (annexin 4)
- JAZ10 (jasmonate-zim-domain protein 10)
- RR16 (response regulator 16)
- FLS2 (flavonol synthase 2)

Up-significant changes of gene expression in the etr1 mutant -Hormone-related genes (Table S1 PubmedID:19513806)

Set: CHENG_ETR1-MUTANT-HORMONE_UP
Although abscisic acid (ABA) and ethylene have antagonistic functions in the control of plant growth and development, including seed germination and early seedling development, it remains unknown whether a convergent point exists between these two signaling pathways or whether they operate in parallel in Arabidopsis thaliana. To eluciDate this issue, four ethylene mutants, ctr1, ein2, ein3, and ein6, were crossed with aba2 (also known as gin1-3) to generate double mutants. Genetic epistasis analysis revealed that all of the resulting double mutants displayed aba2 mutant phenotypes with a small plant size and wiltiness when grown in soil or on agar plates. Further ethylene sensitivity or triple response analyses demonstrated that these double mutants also retained the ctr1 or ein mutant phenotypes, showing ethylene constitutive triple and insensitive responses, respectively. Our current Data therefore demonstrate that ABA and ethylene act in parallel, at least in primary signal transduction pathways. Moreover, by microarray analysis we found that an ACC oxidase (ACO) was significantly upregulated in the aba2 mutant, whereas the 9-CIS-EPOXYCAROTENOID DIOXYGENASE 3 (NCED3) gene in ein2 was upregulated, and both the ABSCISIC ACID INSENSITIVE1 (ABI1) and cytochrome P450, family 707, subfamily A, polypeptide 2 (CYP707A2) genes in etr1-1 were downregulated. These Data further suggest that ABA and ethylene may control the hormonal biosynthesis, catabolism, or signaling of each other to enhance their antagonistic effects upon seed germination and early seedling growth
Authors: Liming Lai and Xijin Ge
Collection: Literature
